Curated chemical-gene interactions, Comparative Toxicogenomics Database (part 7 of 12)
Organism: Mus musculus

- the compound inhibits the reaction [Streptozocin results in increased expression of PTPN1 protein] (PMID 25808216)
- the compound inhibits the reaction [dinitrophenyl-human serum albumin conjugate results in increased phosphorylation of PXN protein] (PMID 26621445)
- the compound inhibits the reaction [Aluminum Chloride results in increased expression of PYCARD mRNA] (PMID 34614429)
- the compound inhibits the reaction [Aluminum Chloride results in increased expression of PYCARD protein] (PMID 34614429)
- [the compound co-treated with Glucose] results in decreased expression of RAC1 mRNA (PMID 24659233)
- Acetylcysteine inhibits the reaction [the compound affects the localization of RAC2 protein] (PMID 37482209)
- the compound inhibits the reaction [titanium dioxide results in increased expression of RAET1E mRNA] (PMID 31298478)
- the compound inhibits the reaction [Dinoprost results in increased expression of RAF1 protein modified form] (PMID 24333336)
- the compound inhibits the reaction [titanium dioxide results in decreased expression of RARRES1 mRNA] (PMID 31298478)
- the compound promotes the reaction [titanium dioxide results in decreased expression of RBM33 mRNA] (PMID 31298478)
- the compound inhibits the reaction [Lipopolysaccharides results in increased activity of and results in increased localization of REL protein] (PMID 10188978)
- Niacinamide inhibits the reaction [the compound results in decreased expression of RELA protein modified form] (PMID 23735732)
- the compound analog inhibits the reaction [di-n-butyltin results in increased phosphorylation of and affects the localization of RELA protein] (PMID 24631921)
- the compound analog inhibits the reaction [lipopolysaccharide, Escherichia coli O111 B4 affects the localization of RELA protein] (PMID 30993381)
- the compound analog inhibits the reaction [[trimethyltin chloride results in increased abundance of trimethyltin] which affects the localization of RELA protein] (PMID 30993381)
- the compound inhibits the reaction [Azoxymethane results in increased phosphorylation of RELA protein] (PMID 21355597)
- the compound inhibits the reaction [Dietary Fats results in increased expression of RELA mRNA] (PMID 24812660)
- the compound inhibits the reaction [enterotoxin B, staphylococcal affects the localization of RELA protein] (PMID 22646800)
- the compound inhibits the reaction [lipopolysaccharide, E coli O55-B5 affects the localization of RELA protein] (PMID 25651848)
- the compound inhibits the reaction [Lipopolysaccharides results in increased activity of and results in increased localization of RELA protein] (PMID 10188978)
- the compound inhibits the reaction [Lipopolysaccharides results in increased activity of RELA protein] (PMID 22344225)
- the compound inhibits the reaction [Lipopolysaccharides results in increased expression of RELA mRNA] (PMID 22363816)
- the compound inhibits the reaction [Lipopolysaccharides results in increased expression of RELA protein] (PMID 22363816)
- the compound inhibits the reaction [Lipopolysaccharides results in increased localization of and results in increased activity of RELA protein] (PMID 21284090)
- the compound inhibits the reaction [Lipopolysaccharides results in increased localization of RELA protein] (PMID 19279313)
- the compound inhibits the reaction [Lipopolysaccharides results in increased phosphorylation of RELA protein] (PMID 22118570)
- the compound inhibits the reaction [Smoke analog affects the localization of RELA protein] (PMID 24957013)
- the compound inhibits the reaction [Sodium Glutamate results in increased expression of RELA mRNA] (PMID 28708105)
- the compound inhibits the reaction [Streptozocin results in increased phosphorylation of and results in increased activity of RELA protein] (PMID 22058332)
- the compound inhibits the reaction [Tetradecanoylphorbol Acetate affects the localization of RELA protein] (PMID 18551458)
- the compound inhibits the reaction [Tetradecanoylphorbol Acetate results in increased expression of RELA protein] (PMID 16474181)
- the compound inhibits the reaction [Tetradecanoylphorbol Acetate results in increased phosphorylation of RELA protein] (PMID 16474181)
- the compound inhibits the reaction [Titanium results in increased expression of RELA mRNA] (PMID 26878849)
- the compound inhibits the reaction [Titanium results in increased phosphorylation of RELA protein] (PMID 26878849)
- the compound inhibits the reaction [TNF protein results in increased acetylation of RELA protein] (PMID 22069489, 22717288)
- SIRT1 protein promotes the reaction [the compound inhibits the reaction [TNF protein results in increased acetylation of RELA protein]] (PMID 22069489)
- the compound inhibits the reaction [titanium dioxide results in decreased expression of ROCK2 mRNA] (PMID 31298478)
- [the compound co-treated with Sirolimus] results in decreased phosphorylation of RPS6 protein (PMID 24304514)
- the compound inhibits the reaction [TNF protein results in increased phosphorylation of RPS6 protein] (PMID 22069489)
- the compound inhibits the reaction [TNF protein results in decreased phosphorylation of RPS6KB1 protein] (PMID 24534773)
- [Sirolimus co-treated with the compound] inhibits the reaction [TSC2 gene mutant form results in increased phosphorylation of RPS6KB1 protein] (PMID 24304514)
- Sirolimus promotes the reaction [the compound results in decreased phosphorylation of RPS6KB1 protein] (PMID 24304514)
- the compound inhibits the reaction [titanium dioxide results in increased expression of RTN4 mRNA] (PMID 31298478)
- the compound inhibits the reaction [Niacinamide results in decreased expression of RUNX2 protein] (PMID 22539994)
- the compound inhibits the reaction [Sodium Fluoride results in decreased expression of RUNX2 protein] (PMID 36063856)
- [the compound co-treated with Oxygen deficiency] results in increased expression of RXRA mRNA (PMID 21113404)
- the compound inhibits the reaction [Dietary Fats affects the expression of SAA1 mRNA] (PMID 17086191)
- the compound promotes the reaction [titanium dioxide results in increased expression of SAA1 mRNA] (PMID 31298478)
- the compound inhibits the reaction [Dietary Fats affects the expression of SAA2 mRNA] (PMID 17086191)
- the compound inhibits the reaction [titanium dioxide results in increased expression of SAA2 mRNA] (PMID 31298478)
- the compound inhibits the reaction [Dietary Fats affects the expression of SAA3 mRNA] (PMID 17086191)
- the compound inhibits the reaction [titanium dioxide results in decreased expression of SCAMP5 mRNA] (PMID 31298478)
- the compound inhibits the reaction [titanium dioxide results in decreased expression of SCARA5 mRNA] (PMID 31298478)
- the compound inhibits the reaction [Ethanol results in increased expression of SCD1 mRNA] (PMID 18755807)
- the compound inhibits the reaction [titanium dioxide results in increased expression of SDF2L1 mRNA] (PMID 31298478)
- the compound inhibits the reaction [[Hydrogen Peroxide co-treated with Staurosporine] results in decreased expression of SDHB protein] (PMID 23293585)
- SIRT1 protein affects the reaction [the compound results in increased expression of SDHB mRNA] (PMID 34216621)
- STK11 protein affects the reaction [the compound results in increased expression of SDHB mRNA] (PMID 34216621)
- the compound inhibits the reaction [titanium dioxide results in increased expression of SEL1L mRNA] (PMID 31298478)
- the compound inhibits the reaction [titanium dioxide results in decreased expression of SERPINA12 mRNA] (PMID 31298478)
- the compound inhibits the reaction [titanium dioxide results in decreased expression of SERPINA1E mRNA] (PMID 31298478)
- the compound inhibits the reaction [titanium dioxide results in decreased expression of SERPINA3C mRNA] (PMID 31298478)
- the compound inhibits the reaction [titanium dioxide results in decreased expression of SERPINA3K mRNA] (PMID 31298478)
- the compound inhibits the reaction [stearic acid results in increased expression of SERPINE1 mRNA] (PMID 17374693)
- the compound inhibits the reaction [TNF protein results in increased expression of SERPINE1 mRNA] (PMID 17967414)
- the compound inhibits the reaction [TNF protein results in increased secretion of SERPINE1 protein] (PMID 17967414)
- [2-(4-morpholino)ethyl-1-phenylcyclohexane-1-carboxylate co-treated with the compound] affects the expression of SIRT1 protein (PMID 24885036)
- 6-chloro-2,3,4,9-tetrahydro-1H-carbazole-1-carboxamide inhibits the reaction [the compound inhibits the reaction [Doxorubicin results in decreased activity of SIRT1 protein]] (PMID 25665036, 26450947)
- 6-chloro-2,3,4,9-tetrahydro-1H-carbazole-1-carboxamide inhibits the reaction [the compound inhibits the reaction [manganese chloride results in decreased expression of SIRT1 mRNA]] (PMID 34738708)
- 6-chloro-2,3,4,9-tetrahydro-1H-carbazole-1-carboxamide inhibits the reaction [the compound inhibits the reaction [manganese chloride results in decreased expression of SIRT1 protein]] (PMID 34738708)
- [6-chloro-2,3,4,9-tetrahydro-1H-carbazole-1-carboxamide results in decreased activity of SIRT1 protein] which results in decreased susceptibility to the compound (PMID 23124026)
- Acetaminophen inhibits the reaction [the compound results in increased expression of SIRT1 protein] (PMID 25956474)
- Ethanol promotes the reaction [the compound results in increased expression of SIRT1 protein] (PMID 18755807)
- [Niacinamide results in decreased activity of SIRT1 protein] which results in decreased susceptibility to the compound (PMID 23735732)
- [the compound co-treated with Dietary Fats] results in increased expression of SIRT1 mRNA (PMID 24985011)
- [the compound co-treated with enterotoxin B, staphylococcal] results in increased expression of SIRT1 mRNA (PMID 22646800)
- [the compound co-treated with Ethanol] results in increased expression of SIRT1 mRNA (PMID 18755807)
- [the compound co-treated with Oxygen deficiency] results in increased expression of SIRT1 mRNA (PMID 21113404)
- [the compound co-treated with Sodium Glutamate] results in increased expression of SIRT1 protein (PMID 28708105)
- the compound inhibits the reaction [Aluminum Chloride results in decreased expression of SIRT1 mRNA] (PMID 35156769)
- the compound inhibits the reaction [Aluminum Chloride results in decreased expression of SIRT1 protein] (PMID 34614429, 35156769)
- the compound inhibits the reaction [Bleomycin results in decreased expression of SIRT1 mRNA] (PMID 25707573)
- the compound inhibits the reaction [Bleomycin results in decreased expression of SIRT1 protein] (PMID 25707573)
- the compound inhibits the reaction [Cisplatin results in decreased expression of and results in decreased activity of SIRT1 protein] (PMID 21593185)
- the compound inhibits the reaction [Dextran Sulfate results in decreased expression of SIRT1 mRNA] (PMID 24548422)
- the compound inhibits the reaction [Dextran Sulfate results in decreased expression of SIRT1 protein] (PMID 19940103)
- the compound inhibits the reaction [[Dietary Fats co-treated with bisphenol A co-treated with Cholesterol] results in decreased expression of SIRT1 protein] (PMID 33239236)
- the compound inhibits the reaction [Dietary Fats results in decreased expression of SIRT1 mRNA] (PMID 24812660)
- the compound inhibits the reaction [Doxorubicin results in decreased activity of SIRT1 protein] (PMID 25665036, 26450947)
- the compound inhibits the reaction [enterotoxin B, staphylococcal results in decreased expression of SIRT1 protein] (PMID 22646800)
- the compound inhibits the reaction [Ethanol results in decreased activity of SIRT1 protein] (PMID 18755807)
- the compound inhibits the reaction [Ethanol results in decreased expression of SIRT1 mRNA] (PMID 18755807)
- the compound inhibits the reaction [Glucose results in decreased expression of SIRT1 protein] (PMID 23090186)
- the compound inhibits the reaction [[Hydrogen Peroxide co-treated with Staurosporine] results in decreased expression of SIRT1 protein] (PMID 23293585)
- the compound inhibits the reaction [lipopolysaccharide, Escherichia coli O111 B4 results in decreased expression of SIRT1 protein] (PMID 27052214)
- the compound inhibits the reaction [Lipopolysaccharides results in decreased activity of SIRT1 protein] (PMID 19279313)
- the compound inhibits the reaction [Lipopolysaccharides results in decreased expression of SIRT1 protein] (PMID 22952890, 23973301)
- the compound inhibits the reaction [manganese chloride results in decreased expression of SIRT1 mRNA] (PMID 34738708)
- the compound inhibits the reaction [manganese chloride results in decreased expression of SIRT1 protein] (PMID 34738708)
- the compound inhibits the reaction [Nicotine results in decreased expression of SIRT1 mRNA] (PMID 22687363)
- the compound inhibits the reaction [Streptozocin results in decreased activity of SIRT1 protein] (PMID 22058332)
- the compound inhibits the reaction [Streptozocin results in decreased expression of SIRT1 protein] (PMID 24889822, 39719253)
- the compound promotes the reaction [Paraquat results in increased expression of SIRT1 mRNA] (PMID 26708779)
- the compound promotes the reaction [Paraquat results in increased expression of SIRT1 protein] (PMID 26708779)
- the compound promotes the reaction [SIRT1 protein results in increased acetylation of TRP53 protein] (PMID 19819963)
- the compound promotes the reaction [STK11 protein binds to SIRT1 protein] (PMID 34216621)
- the compound results in increased activity of and results in increased phosphorylation of SIRT1 protein (PMID 34216621)
- the compound results in increased expression of and results in increased activity of SIRT1 protein (PMID 18755807)
- the compound results in increased localization of and results in increased activity of SIRT1 protein (PMID 20370652)
- [the compound results in increased localization of and results in increased activity of SIRT1 protein] which results in decreased susceptibility to Glucose (PMID 20370652)
- SIRT1 mutant form inhibits the reaction [the compound inhibits the reaction [Cisplatin results in increased acetylation of TRP53 protein]] (PMID 21593185)
- SIRT1 protein affects the reaction [the compound results in increased expression of UQCRC1 mRNA] (PMID 34216621)
- SIRT1 protein affects the susceptibility to the compound (PMID 23090186, 24782617)
- SIRT1 protein promotes the reaction [the compound inhibits the reaction [Streptozocin results in decreased expression of SIRT1 protein]] (PMID 39719253)
- SIRT1 protein promotes the reaction [the compound inhibits the reaction [Streptozocin results in decreased expression of SLC7A11 protein]] (PMID 39719253)
- SIRT1 protein promotes the reaction [the compound inhibits the reaction [Streptozocin results in increased expression of TNF protein]] (PMID 39719253)
- SIRT1 protein promotes the reaction [the compound inhibits the reaction [Streptozocin results in increased expression of VEGFA protein]] (PMID 39719253)
- SIRT1 protein results in increased susceptibility to the compound (PMID 22069489)
- SIRT1 results in increased susceptibility to the compound (PMID 21593185)
- sirtinol inhibits the reaction [the compound inhibits the reaction [Doxorubicin results in decreased activity of SIRT1 protein]] (PMID 25665036, 26450947)
- sirtinol inhibits the reaction [the compound inhibits the reaction [Lipopolysaccharides results in decreased expression of SIRT1 protein]] (PMID 23973301)
- STK11 protein affects the reaction [the compound results in increased activity of and results in increased phosphorylation of SIRT1 protein] (PMID 34216621)
- [Suramin results in decreased activity of SIRT1 protein] which results in decreased susceptibility to the compound (PMID 24252177)
- [triptolide co-treated with the compound] results in increased expression of SIRT1 protein (PMID 29723566)
- Wortmannin inhibits the reaction [the compound inhibits the reaction [Lipopolysaccharides results in decreased expression of SIRT1 protein]] (PMID 22952890)
- the compound inhibits the reaction [Cadmium results in decreased expression of SIRT3 protein] (PMID 28286268)
- SIRT3 protein affects the reaction [the compound inhibits the reaction [Cadmium results in decreased expression of SOD2 protein]] (PMID 28286268)
- the compound inhibits the reaction [titanium dioxide results in increased expression of SLC16A12 mRNA] (PMID 31298478)
- the compound inhibits the reaction [titanium dioxide results in increased expression of SLC16A7 mRNA] (PMID 31298478)
- the compound inhibits the reaction [potassium oxonate results in decreased expression of SLC22A1 protein] (PMID 22865646)
- the compound inhibits the reaction [potassium oxonate results in decreased expression of SLC22A6 protein] (PMID 22865646)
- the compound inhibits the reaction [Dietary Fats affects the expression of SLC22A7 mRNA] (PMID 17086191)
- [bisphenol A co-treated with the compound co-treated with Corn Oil] results in increased expression of SLC25A20 mRNA (PMID 36432690)
- the compound inhibits the reaction [[sodium arsenate results in increased abundance of Arsenic] which results in increased expression of SLC25A20 mRNA] (PMID 37759824)
- the compound inhibits the reaction [[sodium arsenate results in increased abundance of Arsenic] which results in increased expression of SLC2A2 mRNA] (PMID 37759824)
- the compound inhibits the reaction [Sodium Glutamate results in increased expression of SLC2A2 mRNA] (PMID 28708105)
- the compound inhibits the reaction [Sodium Glutamate results in increased expression of SLC2A2 protein] (PMID 28708105)
- the compound inhibits the reaction [Dietary Fats results in decreased expression of SLC2A4 mRNA] (PMID 24812660)
- the compound inhibits the reaction [Sodium Glutamate results in decreased expression of SLC2A4 mRNA] (PMID 28708105)
- the compound inhibits the reaction [Sodium Glutamate results in decreased expression of SLC2A4 protein] (PMID 28708105)
- the compound inhibits the reaction [potassium oxonate results in increased expression of SLC2A9 protein] (PMID 22865646)
- the compound inhibits the reaction [Rotenone results in decreased expression of SLC40A1 protein] (PMID 34391968)
- the compound inhibits the reaction [titanium dioxide results in decreased expression of SLC41A2 mRNA] (PMID 31298478)
- the compound inhibits the reaction [Rotenone results in decreased expression of SLC7A11 protein] (PMID 34391968)
- the compound inhibits the reaction [Streptozocin results in decreased expression of SLC7A11 protein] (PMID 39719253)
- the compound inhibits the reaction [titanium dioxide results in decreased expression of SLC7A2 mRNA] (PMID 31298478)
- Mercaptoethanol affects the reaction [the compound results in decreased expression of SLC9A1 mRNA] (PMID 18951995)
- Mercaptoethanol affects the reaction [the compound results in decreased expression of SLC9A1 protein] (PMID 18951995)
- Phenanthrolines affects the reaction [the compound results in decreased expression of SLC9A1 mRNA] (PMID 18951995)
- Phenanthrolines affects the reaction [the compound results in decreased expression of SLC9A1 protein] (PMID 18951995)
- the compound inhibits the reaction [Dietary Fats affects the expression of SLCO1A1 mRNA] (PMID 17086191)
- the compound inhibits the reaction [titanium dioxide results in increased expression of SLCO1A4 mRNA] (PMID 31298478)
- the compound inhibits the reaction [lipopolysaccharide, Escherichia coli O111 B4 results in increased phosphorylation of SMAD2 protein] (PMID 25234611)
- the compound inhibits the reaction [lipopolysaccharide, Escherichia coli O111 B4 results in increased phosphorylation of SMAD3 protein] (PMID 25234611)
- the compound inhibits the reaction [lipopolysaccharide, Escherichia coli O111 B4 results in increased expression of SMAD4 protein] (PMID 25234611)
- [the compound co-treated with Lipopolysaccharides] results in increased expression of SOCS3 protein (PMID 25576658)
- the compound inhibits the reaction [Dietary Fats results in increased expression of SOCS3 mRNA] (PMID 31881177)
- the compound inhibits the reaction [Dietary Fats results in increased expression of SOCS3 protein] (PMID 31881177)
- [the compound co-treated with Titanium] results in increased expression of SOD1 mRNA (PMID 26878849)
- the compound inhibits the reaction [Doxorubicin results in decreased expression of SOD1 protein] (PMID 36925030)
- the compound inhibits the reaction [Glucose results in decreased expression of SOD1 protein] (PMID 23090186)
- 2-(4-morpholinyl)-8-phenyl-4H-1-benzopyran-4-one inhibits the reaction [the compound results in increased expression of SOD2 protein] (PMID 20542495)
- 6-chloro-2,3,4,9-tetrahydro-1H-carbazole-1-carboxamide inhibits the reaction [the compound results in increased expression of SOD2] (PMID 23124026)
- [Antimycin A co-treated with the compound] affects the expression of SOD2 mRNA (PMID 24040102)
- [Antimycin A co-treated with the compound] affects the expression of SOD2 protein (PMID 24040102)
- Fulvestrant inhibits the reaction [the compound results in increased expression of SOD2 protein] (PMID 21215799, 23526725, 24361291)
- [the compound co-treated with Dietary Fats] results in decreased expression of SOD2 mRNA (PMID 27260466)
- [the compound co-treated with Excitatory Amino Acid Agents] results in increased expression of SOD2 protein (PMID 20542495)
- the compound inhibits the reaction [Cadmium results in decreased expression of SOD2 protein] (PMID 28286268)
- the compound inhibits the reaction [Doxorubicin results in decreased expression of SOD2 protein] (PMID 23695218)
- the compound inhibits the reaction [Glucose results in decreased expression of SOD2 protein] (PMID 23090186)
- the compound inhibits the reaction [[Hydrogen Peroxide co-treated with Staurosporine] results in decreased expression of SOD2 protein] (PMID 23293585)
- the compound inhibits the reaction [Isoflurane results in decreased activity of SOD2 protein] (PMID 23922164)
- the compound inhibits the reaction [Nicotine results in decreased expression of SOD2 protein] (PMID 22687363)
- the compound inhibits the reaction [stearic acid results in decreased expression of SOD2 mRNA] (PMID 17374693)
- the compound inhibits the reaction [Titanium results in decreased expression of SOD2 mRNA] (PMID 26878849)
- SOD2 protein affects the susceptibility to the compound (PMID 23526725)
- SOD2 protein promotes the reaction [the compound results in decreased susceptibility to Excitatory Amino Acid Agents] (PMID 20542495)
- SOD2 protein results in increased susceptibility to the compound (PMID 20542495)
- [Hyaluronic Acid co-treated with the compound] results in increased expression of SOX9 mRNA (PMID 23595953)
- bafilomycin A1 inhibits the reaction [the compound inhibits the reaction [Streptozocin results in increased expression of SQSTM1 protein]] (PMID 24889822)
- the compound inhibits the reaction [Sirolimus results in decreased expression of SQSTM1 protein] (PMID 24304514)
- the compound inhibits the reaction [Streptozocin results in increased expression of SQSTM1 protein] (PMID 24889822)
- [the compound co-treated with Glucose] results in decreased expression of SRC mRNA (PMID 24659233)
- [the compound co-treated with Glucose] results in decreased expression of SRC protein (PMID 24659233)
- [the compound co-treated with Glucose] results in decreased expression of SRC protein modified form (PMID 24659233)
- the compound inhibits the reaction [Tetradecanoylphorbol Acetate results in increased expression of SRC] (PMID 26100520)
- the compound promotes the reaction [Ursolic Acid inhibits the reaction [Tetradecanoylphorbol Acetate results in increased expression of SRC]] (PMID 26100520)
- Ursolic Acid promotes the reaction [the compound inhibits the reaction [Tetradecanoylphorbol Acetate results in increased expression of SRC]] (PMID 26100520)
- [the compound co-treated with Dietary Fats] results in decreased expression of SREBF1 mRNA (PMID 24985011)
- the compound inhibits the reaction [Ethanol results in increased expression of SREBF1 protein] (PMID 18755807)
- the compound inhibits the reaction [Glucose results in increased expression of SREBF1 protein] (PMID 23090186)
- the compound inhibits the reaction [T0901317 results in increased expression of SREBF1 protein] (PMID 23651738)
- the compound inhibits the reaction [lipopolysaccharide, E coli O55-B5 results in increased phosphorylation of STAT1 protein] (PMID 25651848)
- the compound inhibits the reaction [[Lipopolysaccharides co-treated with TLR4] results in increased phosphorylation of STAT1 protein] (PMID 22118570)
- the compound inhibits the reaction [Lipopolysaccharides results in increased activity of STAT1 protein] (PMID 22118570)
- the compound inhibits the reaction [Rotenone results in increased phosphorylation of STAT1 protein] (PMID 34391968)
- the compound inhibits the reaction [Arginine results in increased phosphorylation of STAT3 protein] (PMID 34423886)
- the compound inhibits the reaction [Ceruletide results in increased phosphorylation of STAT3 protein] (PMID 34423886)
- the compound inhibits the reaction [Dextran Sulfate results in increased expression of STAT3 protein] (PMID 26074695)
- the compound inhibits the reaction [Dextran Sulfate results in increased phosphorylation of and results in increased activity of STAT3 protein] (PMID 20155626)
- the compound inhibits the reaction [Dextran Sulfate results in increased phosphorylation of STAT3 protein] (PMID 38437956)
- the compound inhibits the reaction [Dietary Fats results in increased phosphorylation of STAT3 protein] (PMID 31881177)
- the compound inhibits the reaction [lipopolysaccharide, E coli O55-B5 results in increased phosphorylation of STAT3 protein] (PMID 25651848)
- the compound inhibits the reaction [[Lipopolysaccharides co-treated with TLR4] results in increased phosphorylation of STAT3 protein] (PMID 22118570)
- the compound inhibits the reaction [Lipopolysaccharides results in increased activity of STAT3 protein] (PMID 22118570)
- the compound inhibits the reaction [sodium arsenite results in increased phosphorylation of STAT3 protein] (PMID 39096306)
- the compound inhibits the reaction [Tetradecanoylphorbol Acetate results in increased expression of STAT3] (PMID 26100520)
- the compound promotes the reaction [Lipopolysaccharides results in increased phosphorylation of STAT3 protein] (PMID 25576658)
- the compound promotes the reaction [Ursolic Acid inhibits the reaction [Tetradecanoylphorbol Acetate results in increased expression of STAT3]] (PMID 26100520)
- the compound results in decreased activity of and results in decreased phosphorylation of STAT3 protein (PMID 19796711)
- STAT3 protein results in increased susceptibility to the compound (PMID 21342247)
- Ursolic Acid promotes the reaction [the compound inhibits the reaction [Tetradecanoylphorbol Acetate results in increased expression of STAT3]] (PMID 26100520)
- the compound promotes the reaction [titanium dioxide results in increased expression of STEAP4 mRNA] (PMID 31298478)
- the compound inhibits the reaction [Glucose results in increased acetylation of and results in decreased activity of STK11 protein] (PMID 19765649)
- STK11 protein affects the reaction [the compound results in increased expression of UQCRC1 mRNA] (PMID 34216621)
- the compound inhibits the reaction [titanium dioxide results in increased expression of STT3B mRNA] (PMID 31298478)
- the compound inhibits the reaction [titanium dioxide results in decreased expression of SULT2A8 mRNA] (PMID 31298478)
- the compound results in decreased phosphorylation of and results in decreased activity of SYK protein (PMID 23514766)
- the compound inhibits the reaction [titanium dioxide results in increased expression of SYVN1 mRNA] (PMID 31298478)
- the compound inhibits the reaction [titanium dioxide results in increased expression of TBCCD1 mRNA] (PMID 31298478)
- 6-chloro-2,3,4,9-tetrahydro-1H-carbazole-1-carboxamide inhibits the reaction [the compound results in decreased expression of TBX6 mRNA] (PMID 29990529)
- the compound inhibits the reaction [Tetrachlorodibenzodioxin results in increased expression of TCRA protein] (PMID 20715097)
- the compound inhibits the reaction [Tetrachlorodibenzodioxin results in increased expression of TCRB protein] (PMID 20715097)
- dorsomorphin inhibits the reaction [the compound results in increased expression of TFAM mRNA] (PMID 17438283)
- [lipopolysaccharide, E coli O55-B5 co-treated with the compound] results in increased expression of TFAM mRNA (PMID 24041027)
- tin protoporphyrin IX inhibits the reaction [[lipopolysaccharide, E coli O55-B5 co-treated with the compound] results in increased expression of TFAM mRNA] (PMID 24041027)
- tin protoporphyrin IX inhibits the reaction [the compound results in increased expression of TFAM mRNA] (PMID 24041027)
- the compound inhibits the reaction [Dextran Sulfate results in decreased expression of TGFB1 protein] (PMID 26074695)
- the compound inhibits the reaction [Ethanol results in increased activity of TGFB1 protein] (PMID 21086752)
- the compound inhibits the reaction [lipopolysaccharide, Escherichia coli O111 B4 results in increased expression of TGFB1 protein] (PMID 25234611)
- the compound inhibits the reaction [Tetradecanoylphorbol Acetate results in increased expression of TGFB1 mRNA] (PMID 10381133)

Compound: Resveratrol (MeSH D000077185)
